Curated chemical-gene interactions, Comparative Toxicogenomics Database
Organism: Homo sapiens

Interactions in context:
- the compound binds to and affects the activity of [GABRA1 protein binds to GABRB2 protein binds to GABRG2 protein] (PMID 12505655)

Compound: bromoform (MeSH C015044)
